Organism: Aeromonas salmonicida (strain A449)

Sub-pathway: protein N(6)-(lipoyl)lysine from octanoyl-[acyl-carrier-protein]
Step 1 of 2: Octanoyltransferase, gene lipB (ASA_1056), UniProt A4SJV7, EC 2.3.1.181
  octanoyl-[ACP] + L-lysyl-[protein] = N(6)-octanoyl-L-lysyl-[protein] + holo-[ACP] + H(+) [RHEA:17665]
  Location: Cytoplasm
  Evidence for the pathway: by sequence model
Step 2 of 2: Lipoyl synthase, gene lipA (ASA_1054), UniProt A4SJV5, EC 2.8.1.8
  [[Fe-S] cluster scaffold protein carrying a second [4Fe-4S](2+) cluster] + N(6)-octanoyl-L-lysyl-[protein] + 2 oxidized [2Fe-2S]-[ferredoxin] + 2 S-adenosyl-L-methionine + 4 H(+) = [[Fe-S] cluster scaffold protein] + N(6)-[(R)-dihydrolipoyl]-L-lysyl-[protein] + 4 Fe(3+) + 2 hydrogen sulfide + 2 5'-deoxyadenosine + 2 L-methionine + 2 reduced [2Fe-2S]-[ferredoxin] [RHEA:16585]
  Cofactors: [4Fe-4S] cluster
  Location: Cytoplasm
  Evidence for the pathway: by sequence model

Pathway: protein lipoylation via endogenous pathway (protein modification) in Aeromonas salmonicida (strain A449).
